EC 2.1.1.61: tRNA (5-methylaminomethyl-2-thiouridylate)-methyltransferase (BRENDA)
Reaction: S-adenosyl-L-methionine + tRNA containing 5-aminomethyl-2-thiouridine = S-adenosyl-L-homocysteine + tRNA containing 5-methylaminomethyl-2-thiouridylate
Class: Transferases > Transferring one-carbon groups > Methyltransferases
Synonyms: 5-methylaminomethyl-2-thiouridylate-methyltransferase, methyltransferase, transfer ribonucleate 5-methylaminomethyl-2-thiouridylate 5-, S-adenosyl-L-methionine:tRNA (5-methylaminomethyl-2-thiouridylate)-methyltransferase, TRMU, tRNA 5-methylaminomethyl-2-thiouridylate 5'-methyltransferase, tRNA 5-methylaminomethyl-2-thiouridylate methyltransferase
MetaCyc pathways: tRNA-uridine 2-thiolation and selenation (bacteria)

Taya, Y.; Nishimura, S. Biosynthesis of 5-methylaminomethyl-2-thiouridylate. I. Isolation of a new tRNA-methylase specific for 5-methylaminomethyl-2-thiouridylate (1973), Biochem. Biophys. Res. Commun., 51, 1062-1068.
Organisms: Escherichia coli, Escherichia coli B / ATCC 11303
Protein: B [Escherichia coli, Escherichia coli B / ATCC 11303]
Natural substrates and products: S-adenosyl-L-methionine + 5-aminomethyl-2-thiouridine in tRNA -> S-adenosyl-L-homocysteine + 5-methylaminomethyl-2-thiouridylate in tRNA [Escherichia coli, Escherichia coli B / ATCC 11303]
Substrates and products: S-adenosyl-L-methionine + 5-aminomethyl-2-thiouridine in tRNA -> S-adenosyl-L-homocysteine + 5-methylaminomethyl-2-thiouridylate in tRNA (specific, methyl group acceptor is methyl deficient tRNAGlu from E. coli) [Escherichia coli, Escherichia coli B / ATCC 11303]
Localisation: soluble [Escherichia coli]
Temperature optimum: 37 °C (assay at) [Escherichia coli]
Purification: affinity chromatography [Escherichia coli]

Hagervall, T.G.; Edmonds, C.G.; McCloskey, J.A.; Björk, G.R. Transfer RNA(5-methylaminomethyl-2-thiouridine)-methyltransferase from Escherichia coli K-12 has two enzymatic activities (1987), J. Biol. Chem., 262, 8488-8495.
Organisms: Escherichia coli
Protein: K12 strain pTH32/1100, harbouring multi-copy plasmid
Reaction and mechanism: S-adenosyl-L-methionine + 5-aminomehtyl-2-thiouridine34 in tRNALys = S-adenosyl-L-homocysteine + 5-methylaminomehtyl-2-thiouridine34 in tRNALys (mechanismn)
Natural substrates and products: S-adenosyl-L-methionine + 5-aminomethyl-2-thiouridine in tRNA -> S-adenosyl-L-homocysteine + 5-methylaminomethyl-2-thiouridylate in tRNA
Substrates and products: the enzyme exhibits two activities: enzyme from trmC1 mutant reacts with 5-carboxymethylaminomethyl-2-thiouridine to form 5-aminomethyl-2-thiouridine without S-adenosyl-L-methionine, enzyme from trmC2 mutant methylates 5-aminomethyl-2-thiouridine in the presence of S-adenosyl-L-methionine; S-adenosyl-L-methionine + 5-aminomethyl-2-thiouridine in tRNA -> S-adenosyl-L-homocysteine + 5-methylaminomethyl-2-thiouridylate in tRNA (tRNA from E. coli mutants); S-adenosyl-L-methionine + tRNA containing 5-aminomethyl-2-thiouridine <=> S-adenosyl-L-homocysteine + tRNA containing 5-methylaminomethyl-2-thiouridylate
Metals and ions: NH4+ (activation)
Activators (+): no activation by putrescine or spermidine; NH4+
Inhibitors (-): Mg2+ (strong, 5 mM); no inhibition by putrescine or spermidine; NaCl (mutant trmC1: 100 mM, mutant trmC2: 200 mM); p-chloromercuribenzoate
kcat: 1.23 s-1 for tRNA containing 5-aminomethyl-2-thiouridine
Specific activity: 0.1686 µmol/min/mg (mutant trmC1); 0.9252 µmol/min/mg (mutant trmC2)
Subunits: monomer (1 * 79000, SDS-PAGE)
Molecular weight: 79000 Da (1 * 79000, SDS-PAGE)
pH optimum: 8-8.5
Temperature optimum: 37 °C (assay at)
Purification: affinity chromatography; on Heparin-Sepharose

Hagervall, T.G.; Björk, G.R. Genetic mapping and cloning of the gene (trmC) responsible for the synthesis of tRNA (mnm5s2U)methyltransferase in Escherichia coli K12 (1984), Mol. Gen. Genet., 196, 201-207.
Organisms: Escherichia coli
Cloning: cloning and mapping of trmC gene
Organism: K12 strain pTH32/1100, harbouring multi-copy plasmid

Yan, Q.; Guan, M.X. Identification and characterization of mouse TRMU gene encoding the mitochondrial 5-methylaminomethyl-2-thiouridylate-methyltransferase (2004), Biochim. Biophys. Acta, 1676, 119-126.
Organisms: Mus musculus
Protein: Trmu (Q9DAT5) (gene trmU)
Natural substrates and products: S-adenosyl-L-methionine + 5-aminomethyl-2-thiouridine in tRNA -> S-adenosyl-L-homocysteine + 5-methylaminomethyl-2-thiouridylate in tRNA (enzyme plays a role in tRNA modification and protein synthesis, pivotal in the fidelity of the translational process)
Substrates and products: S-adenosyl-L-methionine + 5-aminomethyl-2-thiouridine in tRNA -> S-adenosyl-L-homocysteine + 5-methylaminomethyl-2-thiouridylate in tRNA (nucleotide modification at the wobble position 34 of anticodons)
Localisation: mitochondrion
Source tissue: brain; heart; liver; the trmU gene is expressed in various tissues, but abundantly in tissues with high metabolic rates
Subunits: x * 47240, amino acid sequence calculation
Molecular weight: 47240 Da (x * 47240, amino acid sequence calculation)
pI: 8.7 (amino acid sequence calculation)
Cloning: gene trmU, DNA and amino acid sequence determination and analysis, expression in NIH3T3 cells mitochondria as N-terminal GFP-fusion protein
Names used: 5-methylaminomethyl-2-thiouridylate-methyltransferase; TRMU

Yan, Q.; Bykhovskaya, Y.; Li, R.; Mengesha, E.; Shohat, M.; Estivill, X.; Fischel-Ghodsian, N.; Guan, M.X. Human TRMU encoding the mitochondrial 5-methylaminomethyl-2-thiouridylate-methyltransferase is a putative nuclear modifier gene for the phenotypic expression of the deafness-associated 12S rRNA mutations (2006), Biochem. Biophys. Res. Commun., 342, 1130-1136.
Organisms: Homo sapiens
Protein: TRMU (O75648)
Localisation: mitochondrion (localizes exclusively to mitochondria, even when overexpressed)
Source tissue: brain (moderately expressed); colon (low level); heart (abundantly expressed in tissues with high metabolic rates); kidney (abundantly expressed in tissues with high metabolic rates); leukocyte (low level); liver (low level); lung (low level); placenta (moderately expressed); skeletal muscle (abundantly expressed in tissues with high metabolic rates); small intestine (moderately expressed); spleen (moderately expressed); thymus (low level)
Molecular weight: 47750 Da (sequence analysis)
Cloning: TRMU-GFP fusion protein transfected into 143B cell line
Application: putative nuclear modifier gene TRMU may modulate the phenotypic manifestation of the deafness-associated mitochondrial 12S rRNA mutations
Names used: 5-methylaminomethyl-2-thiouridylate-methyltransferase; TRMU

Zeharia, A.; Shaag, A.; Pappo, O.; Mager-Heckel, A.M.; Saada, A.; Beinat, M.; Karicheva, O.; Mandel, H.; Ofek, N.; Segel, R.; Marom, D.; Roetig, A.; Tarassov, I.; Elpeleg, O. Acute infantile liver failure due to mutations in the TRMU gene (2009), Am. J. Hum. Genet., 85, 401-407.
Organisms: Homo sapiens
Localisation: mitochondrion
Source tissue: fibroblast
Variants: A10S (the mutation is associated with acute liver failure in infancy); G14S (the mutation is associated with acute liver failure in infancy); G272D (the mutation is associated with acute liver failure in infancy); L233F/A10S (the mutation is associated with acute liver failure in infancy); M1K (the mutation is associated with acute liver failure in infancy); V279M (the mutation is associated with acute liver failure in infancy); Y77H (the mutation is associated with acute liver failure in infancy)
Names used: TRMU; tRNA 5-methylaminomethyl-2-thiouridylate methyltransferase

Meng, F.; Cang, X.; Peng, Y.; Li, R.; Zhang, Z.; Li, F.; Fan, Q.; Guan, A.S.; Fischel-Ghosian, N.; Zhao, X.; Guan, M.X. Biochemical evidence for a nuclear modifier allele (A10S) in TRMU (methylaminomethyl-2-thiouridylate-methyltransferase) related to mitochondrial tRNA modification in the phenotypic manifestation of deafness-associated 12S rRNA mutation (2017), J. Biol. Chem., 292, 2881-2892 .
Organisms: Homo sapiens
Localisation: mitochondrion
Variants: A10S the mutation alters the structure and function of the enzyme, thereby causing mitochondrial dysfunction, and interacts with 12S rRNA 1555A->G mutation to cause deafness. The mutation causes marked decreases in 2-thiouridine modification of U34 of tRNALys (48% decrease), tRNAGlu (38% decrease) and tRNAGln (50% decrease). However, the mutation mildly increases the aminoacylated efficiency of tRNA
Names used: methylaminomethyl-2-thiouridylate-methyltransferase; TRMU
Temperature Stability [°C]: 45.9 melting temperature of the mutant enzyme A10S; 49.1 melting temperature of the wild type enzyme

He, Z.; Sun, S.; Waqas, M.; Zhang, X.; Qian, F.; Cheng, C.; Zhang, M.; Zhang, S.; Wang, Y.; Tang, M.; Li, H.; Chai, R. Reduced TRMU expression increases the sensitivity of hair-cell-like HEI-OC-1 cells to neomycin damage in vitro (2016), Sci. Rep., 6, 29621 .
Organisms: Mus musculus
Function: malfunction (cell death and apoptosis are significantly increased after neomycin injury in cells with downregulated enzyme expression); physiological function (the enzyme regulates mitochondrial function and reactive oxygen species levels)
Expression: down-regulated (enzyme expression is significantly decreased after 24 h neomycin treatment)
Localisation: mitochondrion
Source tissue: cochlear hair cell; HEI-OC1 cell
Subunits: x * 46000, SDS-PAGE
Application: medicine (the enzyme is a target for the prevention of aminoglycoside-induced hair cell death)
Names used: MTO2; MTU1; TRMU; tRNA 5-methylaminomethyl-2-thiouridylate methyltransferase